Relations of Homo sapiens EPB41 in PhosphoSitePlus, through Pathway Commons

EPB41 has its phosphorylation controlled by CDK1 [PMID 15525677]; EGFR [PMID 1647028, 25159151]; PRKCA [PMID 2171679, 15611095, 21542582]; PRKCB [PMID 15611095, 21542582].